A pathway curated in 1 organisms.

Members:
- Pinosylvin synthase 1 (EC 2.3.1.146), 1 protein: (E)-cinnamoyl-CoA + 3 malonyl-CoA + 3 H(+) = (E)-pinosylvin + 4 CO2 + 4 CoA; 3-phenylpropanoyl-CoA + 3 malonyl-CoA + 3 H(+) = dihydropinosylvin + 4 CO2 + 4 CoA
- Pinosylvin synthase 2 (EC 2.3.1.146), 1 protein: (E)-cinnamoyl-CoA + 3 malonyl-CoA + 3 H(+) = (E)-pinosylvin + 4 CO2 + 4 CoA; 3-phenylpropanoyl-CoA + 3 malonyl-CoA + 3 H(+) = dihydropinosylvin + 4 CO2 + 4 CoA

Pathway: pinosylvin biosynthesis (phytoalexin biosynthesis).
